5,6,7,8-tetrahydromethanopterin biosynthesis in Methanococcus vannielii (strain ATCC 35089 / DSM 1224 / JCM 13029 / OCM 148 / SB)

Class: Cofactor biosynthesis

Member: GTP cyclohydrolase MptA, gene mptA (Mevan_1031), UniProt A6UR12, EC 3.5.4.39
  GTP + H2O = 7,8-dihydroneopterin 2',3'-cyclic phosphate + formate + diphosphate + H(+) [RHEA:25860]
  Cofactors: Fe(2+)
  Evidence for the pathway: by sequence model
